Thymosin Photorelease - JCB 2001 (Virtual Cell model, repository virtualcell/vcdb)

cloned from 'Thymosin Photorelease - JCB 2001' owned by user partharoy
Published companion to this model:
Roy, P., Z. Rajfur, D. Jones, G. Marriott, L. Loew, and K. Jacobson. 2001. Local Photorelease of Caged Thymosin beta4 in Locomoting Keratocytes Causes Cell Turning. Journal of Cell Biology. 153:1035-1048.

Compartments: extracellular; cytoplasm; plasmamembrane

Species
- thymosin_actin [cytoplasm]: symbol ta_cytoplasm; initial 98
- actinFilament [cytoplasm]: symbol af; initial 50
- actin [cytoplasm]: symbol a_cytoplasm; initial 50
- thymosinb4 [cytoplasm]: symbol t_cytoplasm; initial (2.0 + (2000.0 * ((pow(( - 30.0 + x),2.0) + pow(( - 4.0 + y),2.0)) < 2.25)))

Reactions
1. polymerization: actin [cytoplasm] <=> actinFilament [cytoplasm]
   rate = ((Kf * a_cytoplasm) - (Kr * af))
   with Kf = 1 s-1, Kr = 1 s-1
   in cytoplasm
2. actin_td4_reaction: actin [cytoplasm] + thymosinb4 [cytoplasm] <=> thymosin_actin [cytoplasm]
   rate = (((Kf * a_cytoplasm) * t_cytoplasm) - (Kr * ta_cytoplasm))
   with Kf = 1 s-1.uM-1, Kr = 1 s-1
   in cytoplasm